Pentose phosphate pathway in Escherichia coli IAI1
Subsystem of iECIAI1_1343, a genome-scale metabolic model of Escherichia coli IAI1. It holds 12 reactions and 12 genes.
The model file names no subsystems; reactions are grouped by the subsystem or pathway that their identifiers have in BiGG, VMH, KEGG or MetaCyc, so a group may be only a fragment of its pathway.

- D-Glucose 6-phosphate + NADP+ <=> 6-phospho-D-glucono-1,5-lactone + H+ + NADPH in the cytosol. Glucose 6-phosphate dehydrogenase (EC 1.1.1.363, 1.1.1.49), encoded by zwf [ECIAI1_1925].
- 6-phospho-D-glucono-1,5-lactone + H2O => 6-Phospho-D-gluconate + H+ in the cytosol. 6-phosphogluconolactonase (EC 3.1.1.31), encoded by pgl [ECIAI1_0735].
- 6-Phospho-D-gluconate + NADP+ => CO2 + NADPH + D-Ribulose 5-phosphate in the cytosol. Phosphogluconate dehydrogenase (EC 1.1.1.44, 1.1.1.351), encoded by gnd [ECIAI1_2109].
- D-Ribulose 5-phosphate <=> D-Xylulose 5-phosphate in the cytosol. Ribulose 5-phosphate 3-epimerase (EC 5.1.3.1), encoded by rpe [ECIAI1_3524].
- Alpha-D-Ribose 5-phosphate + D-Xylulose 5-phosphate <=> Glyceraldehyde 3-phosphate + Sedoheptulose 7-phosphate in the cytosol. Transketolase (EC 2.2.1.1), encoded by tktB [ECIAI1_2513].
- Glyceraldehyde 3-phosphate + Sedoheptulose 7-phosphate <=> D-Erythrose 4-phosphate + D-Fructose 6-phosphate in the cytosol. Transaldolase (EC 2.2.1.2), encoded by talA [ECIAI1_2512] or talB [ECIAI1_0009].
- D-Erythrose 4-phosphate + D-Xylulose 5-phosphate <=> D-Fructose 6-phosphate + Glyceraldehyde 3-phosphate in the cytosol. Transketolase (EC 2.2.1.1), encoded by tktB [ECIAI1_2513].
- Sedoheptulose 1,7-bisphosphate <=> Dihydroxyacetone phosphate + D-Erythrose 4-phosphate in the cytosol. Sedoheptulose 1,7-bisphosphate D-glyceraldehyde-3-phosphate-lyase (EC 4.1.2.13), encoded by fbaA [ECIAI1_3045].
- ATP C10H12N5O13P3 + Sedoheptulose 7-phosphate => ADP C10H12N5O10P2 + H+ + Sedoheptulose 1,7-bisphosphate in the cytosol. Phosphofructokinase (s7p) (EC 2.7.1.11), encoded by pfkA [ECIAI1_4121].
- Alpha-D-Ribose 5-phosphate <=> D-Ribulose 5-phosphate in the cytosol. Ribose-5-phosphate isomerase (EC 5.3.1.6), encoded by rpiA [ECIAI1_3034].
- 6-Phospho-D-gluconate => 2-Dehydro-3-deoxy-D-gluconate 6-phosphate + H2O in the cytosol. 6-phosphogluconate dehydratase (EC 4.2.1.12), encoded by edd [ECIAI1_1924].
- 2-Dehydro-3-deoxy-D-gluconate 6-phosphate => Glyceraldehyde 3-phosphate + Pyruvate in the cytosol. 2-dehydro-3-deoxy-phosphogluconate aldolase (EC 4.1.2.14, 4.1.2.55), encoded by eda [ECIAI1_1923].